ST6GALNAC6 (Homo sapiens): relations recorded in Comparative Toxicogenomics Database
Pathway Commons computed the links between genes from records about chemicals. Many just mean that two genes share a chemical or a treatment in the cited papers.

ST6GALNAC6 has its expression controlled by INS [PMID 28628672].
ST6GALNAC6 is affected by 3-isobutyl-1-methyl-7H-xanthine [PMID 28628672]; N(alpha)-methyl-L-tryptophan [PMID 31054353]; benzo[a]pyrene [PMID 27901495]; bisphenol A [PMID 28628672, 34947998, 36232920]; bisphenol F [PMID 28628672]; cisplatin [PMID 27392435]; copper(II) sulfate [PMID 19549813]; cytarabine [PMID 21198554]; dexamethasone [PMID 28628672]; doxorubicin [PMID 29803840]; gallic acid [PMID 34408198]; indometacin [PMID 28628672]; perfluorononanoic acid [PMID 32588087]; sunitinib [PMID 31533062].